cyclic 2,3-diphosphoglycerate synthase
KEGG ortholog K05716
Symbol: CPGS
EC: 6.5.1.9

Functional classification:
* KEGG Orthology (KO) > Not Included in Pathway or Brite > Unclassified: metabolism > Enzymes with EC numbers
* Enzymes > 6. Ligases > 6.5  Forming phosphoric-ester bonds > 6.5.1  Ligases that form phosphoric-ester bonds (only sub-subclass identified to date) > 6.5.1.9  cyclic 2,3-diphosphoglycerate synthase

Cross-references:
* COG: COG2403

References:
* Lehmacher A et al. Biosynthesis of cyclic 2,3-diphosphoglycerate. Isolation and characterization of 2-phosphoglycerate kinase and cyclic 2,3-diphosphoglycerate synthetase from Methanothermus fervidus. FEBS Lett 272:94-8 (1990) PMID:2226838
